Data on one enzyme class from the literature (BRENDA) (part 8 of 9)
Reaction: ATP + H2O + phospholipid [side 1] = ADP + phosphate + phospholipid [side 2]

Temperature range:
- below 4°C transport of phospholipids is inhibited in both erythrocytes and fibroblasts, warming to 7°C activates transport in fibroblasts; Homo sapiens [Daleke 2000]

Stability:
- the enzyme is very instable and rapidly degenerated during purification; Homo sapiens [Devaux 2006]

Storage:
- 4°C, 35 days, stored erythrocytes show nearly no enzyme activity, but the activity can be restored, overview; Homo sapiens [Verhoeven 2006]
- 4°C, 35 days, stored erythrocytes show pH-dependently reduced flippase activity and ATP depletion, upon ATP supply the activity can be restored, overview; Homo sapiens [Verhoeven 2006]

Cloning:
- ATP10C; Homo sapiens [Herzing 2001]
- Creation and study of strains lacking Dnf1, Dnf2 or both Dnf1 and Dnf2. The double mutant is defective in the inward translocalisation of NBD-labeled phosphatidylethanolamine, phosphatidylserine and phosphatidylcholine across the plasmamembrane. The loss of both Dnf1 and Dnf2 leads to an increased cell surface exposure of endogenous aminophospholipids. The double mutant is sensitive to low concentrations of Co2+, Ni2+, Zn2+, and Mn2+; Saccharomyces cerevisiae [Pomorski 2003]
- DNA and amino acid sequence analysis; Caenorhabditis elegans [Sahu 2007]
- DNA and amino acid sequence analysis, PLSCR1, PLSCR2 and PLSCR4 are closely clustered on the small arm of chromosome 3q23; Mus musculus, Homo sapiens [Sahu 2007]
- DNA and amino acid sequence analysis, PLSCR1, PLSCR2 and PLSCR4 are closely clustered on the small arm of chromosome 3q23. The region comprising residues M86-E118 in PLSCR1 interacts with the promoter of inositol 1,4,5-triphosphate receptor type 1; Homo sapiens [Sahu 2007]
- DNA and amino acid sequence analysis, PLSCR3 is localized to chromosome 17; Homo sapiens [Sahu 2007]
- expressed in COS-7 cells; Mus musculus [Gong 2009]
- expressed in HEK-293T cells; Bos taurus [Vestergaard 2015]
- expressed in HeLa cells; Homo sapiens, Saccharomyces cerevisiae [Takada 2018, Takatsu 2015]
- expressed in PC-12 cells and HEK-293T cells; Bos taurus [Chalat 2017]
- expressed in Saccharomyces cerevisiae strain w303-1a; Arabidopsis thaliana [Lopez-Marques 2012]
- expressed in UPS-1 cells; Mus musculus [Folmer 2009]
- expression of GFP-tagged Drs2p and HA-tagged Drf1p wild-type and mutant enzymes in Saccharomyces cerevisiae, subcloning in Escherichia coli strains XL1-Blue and DH5alpha; Saccharomyces cerevisiae [Liu 2007]
- expression of His-tagged Atp8a1 in Spodoptera frugiperda Sf21 cells using the baculovirus transfection system; Mus musculus [Paterson 2006]
- gene atp8a2, DNA and amino acid sequence determination and analysis, expression in HEK-293 cells; Mus musculus, Homo sapiens [Coleman 2009]
- gene atp8a2, DNA and amino acid sequence determination and analysis, expression of 1D4-tagged Atp8a2 in HEK-293 cells; Bos taurus [Coleman 2009]
- gene ITB2, DNA and amino acid sequence determination and analysis, phenotypic and genetic analyses of multiple itb2 alleles, including the T-DNA insertion alleles, ITB2 gene structure, intron positions, and ITB2 fine mapping and mutation mapping, overview; Arabidopsis thaliana [Zhang 2009]
- gene swa4, DNA and amino acid sequence determination and anaylsis, comparison to the allelic gene cdc50; Saccharomyces cerevisiae [Chen 2006]
- gene tat-1, expression in Saccharomyces cerevisiae. Ability of NUM-1A to inhibit transport of phosphatidylserine is suppressed by multiple copies of tat-1C; Caenorhabditis elegans [Nilsson 2011]
- genes DNF1 and DNF2, expression of EGFP-tagged Dnf1p and Dnf2p in Saccharomyces cerevisiae deletion mutant strains vps51DELTA, vps52DELTA, vps53DELTA, and vps54DELTA; Saccharomyces cerevisiae [Takagi 2012]
- genes DRS2, DNF1 and DNF2, and DNF3, expression of wild-type and mutant enzymes, overview; Saccharomyces cerevisiae [Furuta 2007]
- heterologous expression of ALA1 in a enzyme-deficient Ddrs2Ddnf1Ddnf2 Saccharomyces cerevisiae mutant strain. Transient expression of N-terminally GFP-tagged ALA1 in tobacco leaves in the presence of untagged versions of three different ALIS proteins ALIS1, ALIS3, ALIS5, co-expression with any ALIS protein results in localization of GFP-ALA1 in membranes resembling either the plasma membrane or the tonoplast. Expression of GFPÂ-tagged ALA1 lacking its beta-subunit localizes to the endoplasmic reticulum in tobacco epidermal cells; Arabidopsis thaliana [Lopez-Marques 2012]
- isolated stable expression of N-terminally GFP-tagged ATP8B1 in UPS-1 cells, a nonpolarized CHO-K1 mutant cell line with a defect in the nonendocytic uptake of the NBD-PS analogue, by lentiviral transduction leading to protein localization in the endoplasmic reticulum, co-expression with N-terminally HA-tagged CDC50 proteins results in relocalization of ATP8B1 from the endoplasmic reticulum to the plasma membrane, natural phosphatidylserine exposure in the outer leaflet of the plasma membrane was reduced by 17%-25% in cells coexpressing ATP8B1 and CDC50 proteins in comparison with cells expressing ATP8B1 alone, coexpression of ATP8B1 and CDC50A in WIF-B9 cells resulted in colocalization of both proteins in the canalicular membrane, overview; Homo sapiens [Regev 2007]
- LdMT is cloned by rescuing the resistance phenotype of the M-40 R cell line overexpression in Leishmania tarentolae; Leishmania donovani [Perez-Victoria 2003]
- PLSCR1 DNA and amino acid sequence determination and analysis, co-expression of PLSCR1 as maltose-binding-protein fusion protein and GST-tagged DNA topoisomerase II in Escherichia coli strain BL21(DE3), expression of a human B lymphocyte library, ATCC 87003, and DNA topoisomerase II from HeLa cells in the yeast two hybrid system, interaction analysis, identification of PLSCR1 as binding protein, overview; Homo sapiens [Wyles 2007]
- stable expression of ABCB4 in HEK-293 cells; Homo sapiens [Morita 2007]
- the gene MsbA is cloned into pET28b behind the T7 promoter in-frame with an N-terminal His6tag; Escherichia coli [Doerrler 2002]
- transient expression of of different combinations of C-terminally HA-tagged P4-ATPase ATP9A or ATP9B and an N-terminally FLAG-tagged CDC50 construct in HeLa cells, overview. Neither ATP9A nor ATP9B forms a stable complex with CDC50 proteins in the cell; Homo sapiens [Takatsu 2011]

Purification:
- ATP8A1 from chromaffin granules; Bos taurus [Devaux 2006]
- concanavalin A-Sepharose 4B affinity column chromatography and Sephadex G50 gel filtration; Cricetulus griseus [Eckford 2008]
- membrane vesicle preparation from strain 1E51, purification by Triton X-100 extraction, glycerol fradient fractionation, and ion exchange chromatography, and reconstitution of the active enzyme in proteoliposomes, overview; Bacillus subtilis [Hrafnsdottir 2000]
- native Atp8a2 1887fold from photoreceptor outer segments by immunoaffinity chromatography; Bos taurus [Coleman 2009]
- native enzyme from chromaffin granules; Saccharomyces cerevisiae [Chen 2006]
- native enzyme from liver endoplasmic reticulum; Rattus norvegicus [Chang 2004]
- native enzymes partially by subcellular fractionation; Saccharomyces cerevisiae [Liu 2007]
- Ni-NTA column chromatography; Escherichia coli [Eckford 2010]
- partial; Homo sapiens [Daleke 2000]
- partially by microsome preparation; Saccharomyces cerevisiae [Papadopulos 2007]
- partially from erythrocytes; Homo sapiens [Devaux 2006]
- recombinant enzyme from HEK-293 cells by immunoaffinity chromatography; Homo sapiens [Coleman 2009]
- recombinant His-tagged Atp8a1 from Spodoptera frugiperda Sf21 cells by microsome preparation and nickel affinity chromatography; Mus musculus [Paterson 2006]
- recombinant wild-type and mutant enzymes; Escherichia coli [Doerrler 2002]
- Sepharose bead column chromatography; Bos taurus [Vestergaard 2015]

Renaturation:
- preparation of proteoliposomes for enzyme reconstitution using microsome and liposomes, overview; Saccharomyces cerevisiae [Papadopulos 2007]
- purification and reconstitution of the active enzyme in proteoliposomes, overview; Bacillus subtilis [Hrafnsdottir 2000]
- purified Atp8a2 is reconstituted into liposomes containing fluorescent-labeled phosphatidylserine to measure the ability of Atp8a2 to flip phosphatidylserine across the lipid bilayer. 30% of the reconstituted Atp8a2 is inaccessible to trypsin and correspondingly ATP; Bos taurus [Coleman 2009]
- reconstitution of the purified native enzyme in proteoliposomes using phospholipids and Triton X-100 at pH 7.5 and 22°C; Rattus norvegicus [Chang 2004]

Application:
- Drs2p deficiency causes a markedly increased rate of cholesterol transport from the plasma membrane to the endoplasmic reticulum and redistribution of endogenous ergosterol to intracellular membranes; Saccharomyces cerevisiae [Muthusamy 2009]
- analysis (assay for phospholipid flippase activities of plasma membrane-localized P4-ATPases using human cell lines stably expressing isoforms ATP8B1, ATP8B2, ATP11A, and ATP11C); Homo sapiens [Takatsu 2014]
- analysis (phosphatidylserine-coumarin O-[[(2R)-2-[(9-[5-[7-(diethylamino)-2-oxo-2H-1-benzopyran-3-yl]-1H-1,2,3-triazol-4-yl]nonanoyl)oxy]-3-(hexadecanoyloxy)propoxy](hydroxy)phosphoryl]-L-serine exhibits bright fluorescence and good photostability. It should be useful as a blue-emitting fluorescent translocation substrate for extended imaging studies of flippase action in living cells using laser confocal microscopy); Cricetulus griseus [Smith 2012]
- medicine (ATP8B1 deficiency leads to reduced PS flipping and impaired farnesoid X receptor signaling via impaired PKCgamma-mediated nuclear translocation of farnesoid X receptor, resulting in reduced bile salt export pump and enhanced apical sodium-dependent bile salt transporter activation); Mus musculus [Folmer 2009]
- medicine (The enzyme gene is an interesting candidate for chromosome 15-associted autism and it can contribute to the Angelman syndrome phenotype.); Homo sapiens [Herzing 2001]
- medicine (some ATP8B1 mutants found in patients of progressive familial intrahepatic cholestasis type 1 (PFIC1), a severe liver disease caused by impaired bile flow, fail to translocate phosphatidylcholine despite their delivery to the plasma membrane. Incorporation of phosphatidylcholine mediated by ATP8B1 can be reversed by simultaneous expression of ABCB4, a phosphatidylcholine floppase mutated in PFIC3 patients); Homo sapiens [Takatsu 2014]
- medicine (spontaneous loss of lipid asymmetry, not corrected by aminophospholipid translocase activity, is the mechanism for ribavirin-induced phosphatidylserine exposure that may contribute to ribavirin-induced anemia); Homo sapiens [Kleinegris 2012]
- molecular biology (phosphatidylserine exposure by Tat-1 is an early in vivo marker of apoptosis in Caenorhabditis elegans); Caenorhabditis elegans [Zuellig 2007]

Enzyme: EC 7.6.2.1: P-type phospholipid transporter.
Names used:
- ALA3 is a member of the P4-ATPase subfamily; Arabidopsis thaliana [Zhang 2009]
- DRS2 belongs to the DRS2 gene family of type 4 P-type ATPases; Saccharomyces cerevisiae [Furuta 2007]
- cf. EC 3.6.3.44; Homo sapiens [Morita 2007]
- the ATPase II belongs to the P4-ATPase family; Mus musculus [Paterson 2006]
- the enzyme belongs to the P-type ATPases; Saccharomyces cerevisiae, Homo sapiens [Noji 2006, Regev 2007, Chen 2006]
- the enzyme belongs to the P-type ATPases, LdRos3 belongs to the CDC50/Lem3 family, proposed as likely beta-subunits for P4-ATPases; Leishmania donovani [Perez-Victoria 2006]
- the enzyme belongs to the P4-ATPase subfamily of the of P-type ATPases; Mus musculus, Homo sapiens, Bos taurus [Coleman 2009]
- the enzyme belongs to the phospholipid flippases or scramblases; Mus musculus, Homo sapiens, Caenorhabditis elegans [Sahu 2007]
- the enzyme is a P-type ATPase; Bos taurus, Leishmania infantum [Devaux 2006]
- the enzyme is a P-type ATPase, while the outward translocating floppase activity is performed by an ABC ATPase; Homo sapiens, Saccharomyces cerevisiae [Devaux 2006]
- the enzyme is not one of the organism's scramblases; Caenorhabditis elegans [Zuellig 2007]
- the enzymes belong to the P4-ATPase family; Saccharomyces cerevisiae [Liu 2007]
- the enzymes belong to the the P4 family of P-type ATPases; Saccharomyces cerevisiae [Stevens 2007]
- ABCB1; Cricetulus griseus, Homo sapiens [Eckford 2008, Masuda 2008]
- ABCB4; Homo sapiens [Morita 2007]
- ALA1; Arabidopsis thaliana [Sebastian 2012, Lopez-Marques 2012]
- ALA10; Arabidopsis thaliana [Sebastian 2012, Botella 2016]
- ALA11; Arabidopsis thaliana [Sebastian 2012]
- ALA12; Arabidopsis thaliana [Sebastian 2012]
- ALA2; Arabidopsis thaliana [Sebastian 2012]
- ALA3; Arabidopsis thaliana [Sebastian 2012]
- ALA4; Arabidopsis thaliana [Sebastian 2012]
- ALA5; Arabidopsis thaliana [Sebastian 2012]
- ALA7; Arabidopsis thaliana [Sebastian 2012]
- ALA8; Arabidopsis thaliana [Sebastian 2012]
- ALA9; Arabidopsis thaliana [Sebastian 2012]
- aminophospholipid ATPase; Arabidopsis thaliana [Sebastian 2012, Botella 2016]
- aminophospholipid flippase; Mus musculus, Homo sapiens, Saccharomyces cerevisiae, Cricetulus griseus, Arabidopsis thaliana [Paterson 2006, Smriti 2007, Takagi 2012, Smith 2012, Siggs 2011, Lopez-Marques 2012]
- aminophospholipid scramblase; Homo sapiens [Wolfs 2005]
- aminophospholipid translocase; Saccharomyces cerevisiae, Homo sapiens, Bos taurus, Leishmania infantum, Mus musculus, Caenorhabditis elegans [Noji 2006, Wolfs 2005, Devaux 2006, Natarajan 2004, Verhoeven 2006, Soupene 2006, Razmara 2007, Zuellig 2007, Regev 2007, Tyurina 2007, Leung 2007, Alder-Baerens 2006, Sebastian 2012, Takatsu 2015, Zachowski 1989]
- aminophospholipid transporter; Mus musculus, Caenorhabditis elegans, Homo sapiens [Sahu 2007]
- aminophospholipid-translocase; Meriones unguiculatus [Castegna 2004]
- aminophosphoplipid translocase; Homo sapiens [Camberg 2005]
- APLT; Saccharomyces cerevisiae, Homo sapiens, Bos taurus, Leishmania infantum, Mus musculus, Caenorhabditis elegans [Noji 2006, Devaux 2006, Natarajan 2004, Sahu 2007, Tyurina 2007, Leung 2007, Alder-Baerens 2006, Barber 2009, Sebastian 2012, Kim 2011]
- Arabidopsis thaliana (P4-ATPase) [Sebastian 2012]
- Arabidopsis thaliana (phospholipid flippase) [Sebastian 2012]
- ATP-dependent specific phospholipid flippase; Homo sapiens [Zachowski 1989]
- ATP-independent flippase; no activity in Xenopus laevis, Homo sapiens, Rattus norvegicus, Bacillus subtilis, Spinacia oleracea [Fuchs 1997, Devaux 2006, Hrafnsdottir 2000, Sahu 2008]
- ATP-independent long-chain phosphatidylcholine translocator; Rattus norvegicus [Fuchs 1997]
- ATP10A; Homo sapiens, Mus musculus [Sebastian 2012, Takatsu 2011, Naito 2015, Takada 2018, Wang 2018]
- ATP10B; Homo sapiens [Sebastian 2012, Takatsu 2011, Naito 2015]
- ATP10D; Homo sapiens, Mus musculus [Sebastian 2012, Takatsu 2011, Naito 2015, Wang 2018]
- ATP11A; Homo sapiens, Mus musculus [Sebastian 2012, Takatsu 2011, Takatsu 2014, Wang 2018]
- ATP11B; Homo sapiens, Mus musculus [Sebastian 2012, Takatsu 2011, Wang 2018]
- ATP11C; Homo sapiens, Mus musculus [Sebastian 2012, Takatsu 2011, Siggs 2011, Takatsu 2014, Takatsu 2017, Wang 2018]
- ATP8A1; Bos taurus, Mus musculus, Homo sapiens, Cricetulus griseus [Devaux 2006, Paterson 2006, Soupene 2006, Regev 2007, Sebastian 2012, Lee 2015, Kato 2013, Wang 2018]
- Atp8a2; Mus musculus, Homo sapiens, Bos taurus [Coleman 2009, Sebastian 2012, Lee 2015, Onat 2013, Vestergaard 2014, Chalat 2017, Wang 2018]
- Atp8a2 (catalytic subunit); Bos taurus [Vestergaard 2015]
- ATP8B1; Mus musculus, Homo sapiens, Rattus norvegicus [Folmer 2009, Sebastian 2012, Takatsu 2014, Ansari 2015, van der Mark 2016, Wang 2018]
- ATP8B2; Homo sapiens, Mus musculus [Sebastian 2012, Takatsu 2014, Ansari 2015, Wang 2018]
- ATP8B3; Homo sapiens, Mus musculus [Sebastian 2012, Wang 2018]
- ATP8B3 (sperm-specific aminophospholipid transporter and P-type ATPase); Mus musculus [Gong 2009]
- ATP8B4; Homo sapiens [Sebastian 2012]
- ATP8B5; Homo sapiens [Sebastian 2012]
- ATP9A; Homo sapiens [Sebastian 2012, Takatsu 2011, Ansari 2015, Tanaka 2016]
- ATP9B; Homo sapiens, Saccharomyces cerevisiae [Sebastian 2012, Takatsu 2011, Takatsu 2015]
- ATPase II; Homo sapiens, Saccharomyces cerevisiae, Bos taurus [Devaux 2006]
- Caenorhabditis elegans [Sebastian 2012]
- Caenorhabditis elegans (TAT-2) [Sebastian 2012]
- Caenorhabditis elegans (TAT-3) [Sebastian 2012]
- Caenorhabditis elegans (TAT-4) [Sebastian 2012]
- Caenorhabditis elegans (TAT-5) [Sebastian 2012]
- Caenorhabditis elegans (TAT-6) [Sebastian 2012]
- Caenorhabditis elegans (phospholipid flippase) [Sebastian 2012]
- Caenorhabditis elegans (transbilayer amphipath transporter) [Sebastian 2012]
- CDC50A (accessory subunit); Bos taurus [Vestergaard 2015]
- Cdc50p-Drs2p; Saccharomyces cerevisiae [Noji 2006]
- Cfs1p; Saccharomyces cerevisiae [Yamamoto 2017]
- Dnf1; Drs2 Neo1 family ATPase 1, Saccharomyces cerevisiae [Sebastian 2012, Baldridge 2012, Baldridge 2013, Roland 2016a, Roland 2016b]
- Dnf1p; Saccharomyces cerevisiae [Noji 2006, Devaux 2006, Liu 2007, Riekhof 2009, Takagi 2012, Yamamoto 2017, Yamagami 2015]
- Dnf1p (isoform); Saccharomyces cerevisiae [Poulsen 2008]
- Dnf1p and Dnf2p; Saccharomyces cerevisiae [Stevens 2007]
- Dnf1p-Lem3p; Saccharomyces cerevisiae [Noji 2006]
- Dnf2; Saccharomyces cerevisiae [Roland 2016a]
- Dnf2p; Saccharomyces cerevisiae [Devaux 2006, Riekhof 2009, Takagi 2012, Yamamoto 2017, Yamagami 2015]
- Dnf2p (isoform); Saccharomyces cerevisiae [Poulsen 2008]
- Dnf3p; Saccharomyces cerevisiae [Devaux 2006, Alder-Baerens 2006, Yamamoto 2017, Yamagami 2015]
- Dnf3p (isoform); Saccharomyces cerevisiae [Poulsen 2008]
- Drs2; Saccharomyces cerevisiae [Baldridge 2012, Baldridge 2013]
- Drs2-dependent phosphatidylserine translocase; Saccharomyces cerevisiae [Muthusamy 2009]
- Drs2p; Saccharomyces cerevisiae [Noji 2006, Devaux 2006, Alder-Baerens 2006, Furuta 2007, Liu 2007, Liu 2008b, Chen 2006, Muthusamy 2009, Yamamoto 2017, Yamagami 2015]
- Drs2p (isoform); Saccharomyces cerevisiae [Poulsen 2008]
- energy-dependent lipid flippase; Saccharomyces cerevisiae [Papadopulos 2007]
- energy-independent lipid flippase; Saccharomyces cerevisiae [Papadopulos 2007]
- EpsE; Homo sapiens, Vibrio cholerae serotype O1 [Camberg 2005, Camberg 2007]
- erythroid ATP-dependent aminophospholipid transporter; Mus musculus [Soupene 2006]
- flippase; Homo sapiens, Mus musculus, Leishmania donovani, Saccharomyces cerevisiae, Spinacia oleracea, Rattus norvegicus, Bos taurus [Camberg 2005, Verhoeven 2006, Soupene 2006, Perez-Victoria 2006, Liu 2007, Liu 2008b, Sahu 2008, Poulsen 2008, Muthusamy 2009, Sanyal 2009, Krijnen 2010, Vestergaard 2015]
- glycerophospholipid flippase; Rattus norvegicus [Chang 2004]
- Homo sapiens (P4-ATPase) [Sebastian 2012]
- Homo sapiens (phospholipid flippase) [Sebastian 2012]
- inward-directed phospholipid translocase; Saccharomyces cerevisiae [Takagi 2012]
- LdMT; Leishmania donovani [Perez-Victoria 2006]

References:
[Daleke 2000] Daleke, D.L.; Lyles, J.V. Identification and purification of aminophospholipid flippases (2000), Biochim. Biophys. Acta, 1486, 108-127.
[Herzing 2001] Herzing, L.B.; Kim, S.J.; Cook, E.H., Jr.; Ledbetter, D.H. The human aminophospholipid-transporting ATPase gene ATP10C maps adjacent to UBE3A and exhibits similar imprinted expression (2001), Am. J. Hum. Genet., 68, 1501-1505.
[Castegna 2004] Castegna, A.; Lauderback, C.M.; Mohmmad-Abdul, H.; Butterfield, D.A. Modulation of phospholipid asymmetry in synaptosomal membranes by the lipid peroxidation products, 4-hydroxynonenal and acrolein: implications for Alzheimer's disease (2004), Brain Res., 1004, 193-197.
[Doerrler 2002] Doerrler, W.T.; Raetz, C.R. ATPase activity of the MsbA lipid flippase of Escherichia coli (2002), J. Biol. Chem., 277, 36697-36705.
[Perez-Victoria 2003] Perez-Victoria, F.J.; Gamarro, F.; Ouellette, M.; Castanys, S. Functional cloning of the miltefosine transporter: A novel P-type phospholipid translocase from Leishmania involved in drug resistance (2003), J. Biol. Chem., 278, 49965-49971.
[Pomorski 2003] Pomorski, T.; Lombardi, R.; Riezman, H.; Devaux, P.F.; van Meer, G.; Holthuis, J.C.M. Drs2p-related P-type ATPases Dnf1p and Dnf2p are required for phospholipid translocation across the yeast plasma membrane and serve a role in endocytosis (2003), Mol. Biol. Cell, 14, 1240-1254.
[Fuchs 1997] Fuchs, M.; Carey, M.C.; Cohen, D.E. Evidence for an ATP-independent long-chain phosphatidylcholine translocator in hepatocyte membranes (1997), Am. J. Physiol. Gastrointest. Liver Physiol., 273, 1312-1319.
[Noji 2006] Noji, T.; Yamamoto, T.; Saito, K.; Fujimura-Kamada, K.; Kondo, S.; Tanaka, K. Mutational analysis of the Lem3p-Dnf1p putative phospholipid-translocating P-type ATPase reveals novel regulatory roles for Lem3p and a carboxyl-terminal region of Dnf1p independent of the phospholipid-translocating activity of Dnf1p in yeast (2006), Biochem. Biophys. Res. Commun., 344, 323-331.
[Chang 2004] Chang, Q.L.; Gummadi, S.N.; Menon, A.K. Chemical modification identifies two populations of glycerophospholipid flippase in rat liver ER (2004), Biochemistry, 43, 10710-10718.
[Wolfs 2005] Wolfs, J.L.; Comfurius, P.; Rasmussen, J.T.; Keuren, J.F.; Lindhout, T.; Zwaal, R.F.; Bevers, E.M. Activated scramblase and inhibited aminophospholipid translocase cause phosphatidylserine exposure in a distinct platelet fraction (2005), Cell. Mol. Life Sci., 62, 1514-1525.
[Devaux 2006] Devaux, P.F.; Lopez-MOntero, I.; Bryde, S. Proteins involved in lipid translocation in eukaryotic cells (2006), Chem. Phys. Lipids, 141, 119-132.
[Hrafnsdottir 2000] Hrafnsdottir, S.; Menon, A.K. Reconstitution and partial characterization of phospholipid flippase activity from detergent extracts of the Bacillus subtilis cell membrane (2000), J. Bacteriol., 182, 4198-4206.
[Camberg 2005] Camberg, J.L.; Sandkvist, M. Molecular analysis of the Vibrio cholerae type II secretion ATPase EpsE (2005), J. Bacteriol., 187, 249-256.
[Natarajan 2004] Natarajan, P.; Wang, J.; Hua, Z.; Graham, T.R. Drs2p-coupled aminophospholipid translocase activity in yeast Golgi membranes and relationship to in vivo function (2004), Proc. Natl. Acad. Sci. USA, 101, 10614-10619.
[Verhoeven 2006] Verhoeven, A.J.; Hilarius, P.M.; Dekkers, D.W.; Lagerberg, J.W.; de Korte, D. Prolonged storage of red blood cells affects aminophospholipid translocase activity (2006), Vox Sang., 91, 244-251.
[Sahu 2007] Sahu, S.K.; Gummadi, S.N.; Manoj, N.; Aradhyam, G.K. Phospholipid scramblases: an overview (2007), Arch. Biochem. Biophys., 462, 103-114.
[Paterson 2006] Paterson, J.K.; Renkema, K.; Burden, L.; Halleck, M.S.; Schlegel, R.A.; Williamson, P.; Daleke, D.L. Lipid specific activation of the murine P4-ATPase Atp8a1 (ATPase II) (2006), Biochemistry, 45, 5367-5376.
[Smriti 2007] Smriti, T.; Nemergut, E.C.; Daleke, D.L. ATP-dependent transport of phosphatidylserine analogues in human erythrocytes (2007), Biochemistry, 46, 2249-2259.
[Soupene 2006] Soupene, E.; Kuypers, F.A. Identification of an erythroid ATP-dependent aminophospholipid transporter (2006), Br. J. Haematol., 133, 436-438.
[Razmara 2007] Razmara, M.; Hu, H.; Masquelier, M.; Li, N. Glycoprotein IIb/IIIa blockade inhibits platelet aminophospholipid exposure by potentiating translocase and attenuating scramblase activity (2007), Cell. Mol. Life Sci., 64, 999-1008.
[Zuellig 2007] Zuellig, S.; Neukomm, L.J.; Jovanovic, M.; Charette, S.J.; Lyssenko, N.N.; Halleck, M.S.; Reutelingsperger, C.P.; Schlegel, R.A.; Hengartner, M.O. Aminophospholipid translocase TAT-1 promotes phosphatidylserine exposure during C. elegans apoptosis (2007), Curr. Biol., 17, 994-999.
[Camberg 2007] Camberg, J.L.; Johnson, T.L.; Patrick, M.; Abendroth, J.; Hol, W.G.; Sandkvist, M. Synergistic stimulation of EpsE ATP hydrolysis by EpsL and acidic phospholipids (2007), EMBO J., 26, 19-27.
[Regev 2007] Regev, R.; Katzir, H.; Yeheskely-Hayon, D.; Eytan, G.D. Modulation of P-glycoprotein-mediated multidrug resistance by acceleration of passive drug permeation across the plasma membrane (2007), FEBS J., 274, 6204-6214.
[Morita 2007] Morita, S.Y.; Kobayashi, A.; Takanezawa, Y.; Kioka, N.; Handa, T.; Arai, H.; Matsuo, M.; Ueda, K. Bile salt-dependent efflux of cellular phospholipids mediated by ATP binding cassette protein B4 (2007), Hepatology, 46, 188-199.
[Perez-Victoria 2006] Perez-Victoria, F.J.; Sanchez-Canete, M.P.; Castanys, S.; Gamarro, F. Phospholipid translocation and miltefosine potency require both L. donovani miltefosine transporter and the new protein LdRos3 in Leishmania parasites (2006), J. Biol. Chem., 281, 23766-23775.
[Papadopulos 2007] Papadopulos, A.; Vehring, S.; Lopez-Montero, I.; Kutschenko, L.; Stoeckl, M.; Devaux, P.F.; Kozlov, M.; Pomorski, T.; Herrmann, A. Flippase activity detected with unlabeled lipids by shape changes of giant unilamellar vesicles (2007), J. Biol. Chem., 282, 15559-15568.
[Stevens 2007] Stevens, H.C.; Nichols, J.W. The proton electrochemical gradient across the plasma membrane of yeast is necessary for phospholipid flip (2007), J. Biol. Chem., 282, 17563-17567.
[Tyurina 2007] Tyurina, Y.Y.; Basova, L.V.; Konduru, N.V.; Tyurin, V.A.; Potapovich, A.I.; Cai, P.; Bayir, H.; Stoyanovsky, D.; Pitt, B.R.; Shvedova, A.A.; Fadeel, B.; Kagan, V.E. Nitrosative stress inhibits the aminophospholipid translocase resulting in phosphatidylserine externalization and macrophage engulfment: implications for the resolution of inflammation (2007), J. Biol. Chem., 282, 8498-8509.
[Leung 2007] Leung, R.; Gwozdz, A.M.; Wang, H.; Bang, K.W.; Packham, M.A.; Freedman, J.; Rand, M.L. Persistence of procoagulant surface expression on activated human platelets: involvement of apoptosis and aminophospholipid translocase activity (2007), J. Thromb. Haemost., 5, 560-570.
[Alder-Baerens 2006] Alder-Baerens, N.; Lisman, Q.; Luong, L.; Pomorski, T.; Holthuis, J.C. Loss of P4 ATPases Drs2p and Dnf3p disrupts aminophospholipid transport and asymmetry in yeast post-Golgi secretory vesicles (2006), Mol. Biol. Cell, 17, 1632-1642.
[Furuta 2007] Furuta, N.; Fujimura-Kamada, K.; Saito, K.; Yamamoto, T.; Tanaka, K. Endocytic recycling in yeast is regulated by putative phospholipid translocases and the Ypt31p/32p-Rcy1p pathway (2007), Mol. Biol. Cell, 18, 295-312.
[Liu 2007] Liu, K.; Hua, Z.; Nepute, J.A.; Graham, T.R. Yeast P4-ATPases Drs2p and Dnf1p are essential cargos of the NPFXD/Sla1p endocytic pathway (2007), Mol. Biol. Cell, 18, 487-500.
[Liu 2008b] Liu, K.; Surendhran, K.; Nothwehr, S.F.; Graham, T.R. P4-ATPase requirement for AP-1/clathrin function in protein transport from the trans-Golgi network and early endosomes (2008), Mol. Biol. Cell, 19, 3525-3535.
[Wyles 2007] Wyles, J.P.; Wu, Z.; Mirski, S.E.; Cole, S.P. Nuclear interactions of topoisomerase II alpha and beta with phospholipid scramblase 1 (2007), Nucleic Acids Res., 35, 4076-4085.
[Chen 2006] Chen, S.; Wang, J.; Muthusamy, B.; Liu, K.; Zare, S.; Andersen, R.J.; Graham, T.R. Roles for the Drs2p-Cdc50p complex in protein transport and phosphatidylserine asymmetry of the yeast plasma membrane (2006), Traffic, 7, 1503-1517.
[Sahu 2008] Sahu, S.K.; Gummadi, S.N. Flippase activity in proteoliposomes reconstituted with Spinacea oleracea endoplasmic reticulum membrane proteins: evidence of biogenic membrane flippase in plants (2008), Biochemistry, 47, 10481-10490.
[Eckford 2008] Eckford, P.D.; Sharom, F.J. Interaction of the P-glycoprotein multidrug efflux pump with cholesterol: effects on ATPase activity, drug binding and transport (2008), Biochemistry, 47, 13686-13698.
[Folmer 2009] Folmer, D.E.; Elferink, R.P.; Paulusma, C.C. P4 ATPases - Lipid flippases and their role in disease (2009), Biochim. Biophys. Acta, 1791, 628-635.
[Riekhof 2009] Riekhof, W.R.; Voelker, D.R. The yeast plasma membrane P4-ATPases are major transporters for lysophospholipids (2009), Biochim. Biophys. Acta, 179, 620-627.
[Poulsen 2008] Poulsen, L.R.; Lopez-Marques, R.L.; Palmgren, M.G. Flippases: still more questions than answers (2008), Cell. Mol. Life Sci., 65, 3119-3125.
[Masuda 2008] Masuda, M.; Nakai, E.; Mizutani, T. Study of oxidized lipids as endogenous substrates of P-gp (ABCB1) (2008), Drug Metab. Lett., 2, 238-244.
[Muthusamy 2009] Muthusamy, B.P.; Raychaudhuri, S.; Natarajan, P.; Abe, F.; Liu, K.; Prinz, W.A.; Graham, T.R. Control of protein and sterol trafficking by antagonistic activities of a P4-ATPase and oxysterol binding protein homologue (2009), Mol. Biol. Cell, 20, 2920-2931.
[Sanyal 2009] Sanyal, S.; Menon, A.K. Specific transbilayer translocation of dolichol-linked oligosaccharides by an endoplasmic reticulum flippase (2009), Proc. Natl. Acad. Sci. USA, 106, 767-772.
[Gong 2009] Gong, E.Y.; Park, E.; Lee, H.J.; Lee, K. Expression of Atp8b3 in murine testis and its characterization as a testis specific P-type ATPase (2009), Reproduction, 137, 345-351.
[Eckford 2010] Eckford, P.D.; Sharom, F.J. The reconstituted Escherichia coli MsbA protein displays lipid flippase activity (2010), Biochem. J., 429, 195-203.
[Barber 2009] Barber, L.A.; Palascak, M.B.; Joiner, C.H.; Franco, R.S. Aminophospholipid translocase and phospholipid scramblase activities in sickle erythrocyte subpopulations (2009), Br. J. Haematol., 146, 447-455.
[Coleman 2009] Coleman, J.A.; Kwok, M.C.; Molday, R.S. Localization, purification, and functional reconstitution of the P4-ATPase Atp8a2, a phosphatidylserine flippase in photoreceptor disc membranes (2009), J. Biol. Chem., 284, 32670-32679.
[Krijnen 2010] Krijnen, P.A.; Sipkens, J.A.; Molling, J.W.; Rauwerda, J.A.; Stehouwer, C.D.; Muller, A.; Paulus, W.J.; van Nieuw Amerongen, G.P.; Hack, C.E.; Verhoeven, A.J.; van Hinsbergh, V.W.; Niessen, H.W. Inhibition of Rho-ROCK signaling induces apoptotic and non-apoptotic PS exposure in cardiomyocytes via inhibition of flippase (2010), J. Mol. Cell. Cardiol., 49, 781-790.
[Zhang 2009] Zhang, X.; Oppenheimer, D.G. IRREGULAR TRICHOME BRANCH 2 (ITB2) encodes a putative aminophospholipid translocase that regulates trichome branch elongation in Arabidopsis (2009), Plant J., 60, 195-206.
[Takagi 2012] Takagi, K.; Iwamoto, K.; Kobayashi, S.; Horiuchi, H.; Fukuda, R.; Ohta, A. Involvement of Golgi-associated retrograde protein complex in the recycling of the putative Dnf aminophospholipid flippases in yeast (2012), Biochem. Biophys. Res. Commun., 417, 490-494.
[Sebastian 2012] Sebastian, T.T.; Baldridge, R.D.; Xu, P.; Graham, T.R. Phospholipid flippases: Building asymmetric membranes and transport vesicles (2012), Biochim. Biophys. Acta, 1821, 1068-1077.
[Takatsu 2011] Takatsu, H.; Baba, K.; Shima, T.; Umino, H.; Kato, U.; Umeda, M.; Nakayama, K.; Shin, H.W. ATP9B, a P4-ATPase (a putative aminophospholipid translocase), localizes to the trans-Golgi network in a CDC50 protein-independent manner (2011), J. Biol. Chem., 286, 38159-38167.
[Smith 2012] Smith, B.A.; ONeil, E.J.; Lampkins, A.J.; Johnson, J.R.; Lee, J.J.; Cole, E.L.; Smith, B.D. Evaluation of fluorescent phosphatidylserine substrates for the aminophospholipid flippase in mammalian cells (2012), J. Fluoresc., 22, 93-101.
[Siggs 2011] Siggs, O.M.; Arnold, C.N.; Huber, C.; Pirie, E.; Xia, Y.; Lin, P.; Nemazee, D.; Beutler, B. The P4-type ATPase ATP11C is essential for B lymphopoiesis in adult bone marrow (2011), Nat. Immunol., 12, 434-440.
[Lopez-Marques 2012] Lopez-Marques, R.L.; Poulsen, L.R.; Palmgren, M.G. A putative plant aminophospholipid flippase, the Arabidopsis P4 ATPase ALA1, localizes to the plasma membrane following association with a beta-subunit (2012), PLoS ONE, 7, e33042.
[Baldridge 2012] Baldridge, R.D.; Graham, T.R. Identification of residues defining phospholipid flippase substrate specificity of type IV P-type ATPases (2012), Proc. Natl. Acad. Sci. USA, 109, E290-E298.
[Kim 2011] Kim, J.E.; Han, M.; Hanl, K.S.; Kim, H.K. Vitamin E inhibition on platelet procoagulant activity: involvement of aminophospholipid translocase activity (2011), Thromb. Res., 127, 435-442.
[Nilsson 2011] Nilsson, L.; Jonsson, E.; Tuck, S. Caenorhabditis elegans numb inhibits endocytic recycling by binding TAT-1 aminophospholipid translocase (2011), Traffic, 12, 1839-1849.
[Lee 2015] Lee, S.; Uchida, Y.; Wang, J.; Matsudaira, T.; Nakagawa, T.; Kishimoto, T.; Mukai, K.; Inaba, T.; Kobayashi, T.; Molday, R.S.; Taguchi, T.; Arai, H. Transport through recycling endosomes requires EHD1 recruitment by a phosphatidylserine translocase (2015), EMBO J., 34, 669-688.
[Onat 2013] Onat, O.E.; Gulsuner, S.; Bilguvar, K.; Nazli Basak, A.; Topaloglu, H.; Tan, M.; Tan, U.; Gunel, M.; Ozcelik, T. Missense mutation in the ATPase, aminophospholipid transporter protein ATP8A2 is associated with cerebellar atrophy and quadrupedal locomotion (2013), Eur. J. Hum. Genet., 21, 281-285.
[Kleinegris 2012] Kleinegris, M.C.; Koek, G.H.; Mast, K.; Mestrom, E.H.; Wolfs, J.L.; Bevers, E.M. Ribavirin-induced externalization of phosphatidylserine in erythrocytes is predominantly caused by inhibition of aminophospholipid translocase activity (2012), Eur. J. Pharmacol., 693, 1-6.
[Kato 2013] Kato, U.; Inadome, H.; Yamamoto, M.; Emoto, K.; Kobayashi, T.; Umeda, M. Role for phospholipid flippase complex of ATP8A1 and CDC50A proteins in cell migration (2013), J. Biol. Chem., 288, 4922-4934.
[Takatsu 2014] Takatsu, H.; Tanaka, G.; Segawa, K.; Suzuki, J.; Nagata, S.; Nakayama, K.; Shin, H.W. Phospholipid flippase activities and substrate specificities of human type IV P-type ATPases localized to the plasma membrane (2014), J. Biol. Chem., 289, 33543-33556.
[Naito 2015] Naito, T.; Takatsu, H.; Miyano, R.; Takada, N.; Nakayama, K.; Shin, H.W. Phospholipid flippase ATP10A translocates phosphatidylcholine and is involved in plasma membrane dynamics (2015), J. Biol. Chem., 290, 15004-15017.
[Ansari 2015] Ansari, I.U.; Longacre, M.J.; Paulusma, C.C.; Stoker, S.W.; Kendrick, M.A.; MacDonald, M.J. Characterization of P4 ATPase phospholipid translocases (flippases) in human and rat pancreatic beta cells: their gene silencing inhibits insulin secretion (2015), J. Biol. Chem., 290, 23110-23123.
[Baldridge 2013] Baldridge, R.D.; Graham, T.R. Two-gate mechanism for phospholipid selection and transport by type IV P-type ATPases (2013), Proc. Natl. Acad. Sci. USA, 110, E358-E367.
[Vestergaard 2014] Vestergaard, A.L.; Coleman, J.A.; Lemmin, T.; Mikkelsen, S.A.; Molday, L.L.; Vilsen, B.; Molday, R.S.; Dal Peraro, M.; Andersen, J.P. Critical roles of isoleucine-364 and adjacent residues in a hydrophobic gate control of phospholipid transport by the mammalian P4-ATPase ATP8A2 (2014), Proc. Natl. Acad. Sci. USA, 111, E1334-E1343.
[van der Mark 2016] van der Mark, V.A.; de Jonge, H.R.; Chang, J.C.; Ho-Mok, K.S.; Duijst, S.; Vidovic, D.; Carlon, M.S.; Oude Elferink, R.P.; Paulusma, C.C. The phospholipid flippase ATP8B1 mediates apical localization of the cystic fibrosis transmembrane regulator (2016), Biochim. Biophys. Acta, 1863, 2280-2288 .
[Roland 2016a] Roland, B.; Graham, T. Decoding P4-ATPase substrate interactions (2016), Crit. Rev. Biochem. Mol. Biol., 51, 513-527 .
[Takada 2018] Takada, N.; Naito, T.; Inoue, T.; Nakayama, K.; Takatsu, H.; Shin, H.W. Phospholipid-flipping activity of P4-ATPase drives membrane curvature (2018), EMBO J., 37, pii: e97705 .
[Vestergaard 2015] Vestergaard, A.L.; Mikkelsen, S.A.; Coleman, J.A.; Molday, R.S.; Vilsen, B.; Andersen, J.P. Specific mutations in mammalian P4-ATPase ATP8A2 catalytic subunit entail differential glycosylation of the accessory CDC50A subunit (2015), FEBS Lett., 589, 3908-3914 .
[Yamamoto 2017] Yamamoto, T.; Fujimura-Kamada, K.; Shioji, E.; Suzuki, R.; Tanaka, K. Cfs1p, a novel membrane protein in the PQ-loop family, is involved in phospholipid flippase functions in yeast (2017), G3 (Bethesda), 7, 179-192 .
[Takatsu 2015] Takatsu, H.; Baba, K.; Shima, T.; Umino, H.; Kato, U.; Umeda, M.; Nakayama, K.; Shin, H. ATP9B, a P4-ATPase (a putative aminophospholipid translocase), localizes to the trans-Golgi network in a CDC50 protein-independent (2015), J. Biol. Chem., 286, 38159-38167 .
[Tanaka 2016] Tanaka, Y.; Ono, N.; Shima, T.; Tanaka, G.; Katoh, Y.; Nakayama, K.; Takatsu, H.; Shin, H.W. The phospholipid flippase ATP9A is required for the recycling pathway from the endosomes to the plasma membrane (2016), Mol. Biol. Cell, 27, 3883-3893 .
[Chalat 2017] Chalat, M.; Moleschi, K.; Molday, R.S. C-terminus of the P4-ATPase ATP8A2 functions in protein folding and regulation of phospholipid flippase activity (2017), Mol. Biol. Cell, 28, 452-462 .
[Takatsu 2017] Takatsu, H.; Takayama, M.; Naito, T.; Takada, N.; Tsumagari, K.; Ishihama, Y.; Nakayama, K.; Shin, H.W. Phospholipid flippase ATP11C is endocytosed and downregulated following Ca2+-mediated protein kinase C activation (2017), Nat. Commun., 8, 1423 .
[Botella 2016] Botella, C.; Sautron, E.; Boudiere, L.; Michaud, M.; Dubots, E.; Yamaryo-Botte, Y.; Albrieux, C.; Marechal, E.; Block, M.A.; Jouhet, J. ALA10, a phospholipid flippase, controls FAD2/FAD3 desaturation of phosphatidylcholine in the ER and affects chloroplast lipid composition in Arabidopsis thaliana (2016), Plant Physiol., 170, 1300-1314 .
[Yamagami 2015] Yamagami, K.; Yamamoto, T.; Sakai, S.; Mioka, T.; Sano, T.; Igarashi, Y.; Tanaka, K. Inositol depletion restores vesicle transport in yeast phospholipid flippase mutants (2015), PLoS ONE, 10, e0120108 .
[Roland 2016b] Roland, B.P.; Graham, T.R. Directed evolution of a sphingomyelin flippase reveals mechanism of substrate backbone discrimination by a P4-ATPase (2016), Proc. Natl. Acad. Sci. USA, 113, E4460-E4466 .
[Wang 2018] Wang, J.; Molday, L.L.; Hii, T.; Coleman, J.A.; Wen, T.; Andersen, J.P.; Molday, R.S. Proteomic analysis and functional characterization of P4-ATPase phospholipid flippases from murine tissues (2018), Sci. Rep., 8, 10795 .
[Zachowski 1989] Zachowski, A.; Henry, J.P.; Devaux, P.F. Control of transmembrane lipid asymmetry in chromaffin granules by an ATP-dependent protein (1989), Nature, 340, 75-76 .